Regulon: LexA regulon
Species: Clostridium novyi NT
Database: RegPrecise 3
Biological process: SOS response
Effector: DNA damage
Regulator family: LexA
Regulator locus tag: NT01CX_2111
Regulog: LexA - Clostridia-1
Regulator type: Transcription factor
Regulation mode: repressor
Size: 4 genes in 3 operons
Method: comparative genomics reconstruction; positions are relative to the first gene's start codon

Regulated operons:
Operon recA
  Site: TAGAACAAACGTTCGG at -49 (score 4.9)
  recA (NT01CX_2123): Recombination protein A
Operon lexA
  Sites: TCGAAAATTTGTTCTA at -296 (score 4.8); TAGAACATTAGTTTGA at -70 (score 4.8)
  lexA (NT01CX_2111): SOS-response repressor and protease LexA (EC 3.4.21.88)
Operon uvrB-uvrA
  Site: ATGAACAAATGTTCTT at -29 (score 4.9)
  uvrB (NT01CX_1274): Excinuclease ABC subunit B
  uvrA (NT01CX_1275): Excinuclease ABC subunit A
